MNXR173133: L-cysteine:2-oxoglutarate aminotransferase

Reaction: 2-oxo-3-sulfanylpropanoate (MNXM1214) + D-glutamate (MNXM331) = 2-oxoglutarate (MNXM1368744) + L-cysteine (MNXM738068)
Mass and charge balanced.
Compounds:
- 2-oxo-3-sulfanylpropanoate (MNXM1214; chebi:57678), C3H3O3S, charge -1, SMILES O=C([O-])C(=O)CS
- D-glutamate (MNXM331; chebi:29986), C5H8NO4, charge -1, SMILES [NH3+][C@H](CCC(=O)[O-])C(=O)[O-]
- 2-oxoglutarate (MNXM1368744; chebi:16810), C5H4O5, charge -2, SMILES O=C([O-])CCC(=O)C(=O)[O-]
- L-cysteine (MNXM738068; chebi:35235), C3H7NO2S, charge 0, SMILES [NH3+][C@@H](CS)C(=O)[O-]
EC numbers: 2.6.1.1 (aspartate transaminase)

The same reaction in each source database:
- ModelSEED rxn15091 (L-cysteine:2-oxoglutarate aminotransferase; R00896): 2-Oxoglutarate + L-Cysteine = D-Glutamate + Mercaptopyruvate
